MNXR145003: geranylgeranyl reductase

Reaction: 3 H(+) + (2E,6E,10E)-geranylgeranyl diphosphate + 3 NADPH = 3 NADP(+) + phytyl diphosphate
Mass and charge balanced.
Compounds:
- H(+) (MNXM1; mnx:PROTON), H, charge 1, SMILES [H+]
- (2E,6E,10E)-geranylgeranyl diphosphate (MNXM728266; chebi:58756), C20H33O7P2, charge -3, SMILES CC(C)=CCC/C(C)=C/CC/C(C)=C/CC/C(C)=C/COP(=O)([O-])OP(=O)([O-])[O-]
- NADPH (MNXM738702; chebi:57783), C21H26N7O17P3, charge -4, SMILES NC(=O)C1=CN([C@@H]2O[C@H](COP(=O)([O-])OP(=O)([O-])OC[C@H]3O[C@@H](N4C=NC5=C4N=CN=C5N)[C@H](OP(=O)([O-])[O-])[C@@H]3O)[C@@H](O)[C@H]2O)C=CC1
- NADP(+) (MNXM5; chebi:58349), C21H25N7O17P3, charge -3, SMILES NC(=O)C1=CC=C[N+]([C@@H]2O[C@H](COP(=O)([O-])OP(=O)([O-])OC[C@H]3O[C@@H](N4C=NC5=C4N=CN=C5N)[C@H](OP(=O)([O-])[O-])[C@@H]3O)[C@@H](O)[C@H]2O)=C1
- phytyl diphosphate (MNXM741281; chebi:75434), C20H39O7P2, charge -3, SMILES C/C(=C\COP(=O)([O-])OP(=O)([O-])[O-])CCC[C@H](C)CCC[C@H](C)CCCC(C)C
EC numbers: 1.3.1.83 (geranylgeranyl diphosphate reductase)

The same reaction in each source database:
- KEGG R02063 (geranylgeranyl reductase): Geranylgeranyl diphosphate + 3 H+ + 3 NADPH <=> Phytyl diphosphate + 3 NADP+
- MetaCyc RXN-10625: phytyl diphosphate + 3 NADP+ <= geranylgeranyl diphosphate + 3 NADPH + 3 H+
- ModelSEED rxn01487 (geranylgeranyl reductase; CHL P; R02063; geranylgeranyl diphosphate reductase; geranylgeranyl-diphosphate:NADP+ oxidoreductase): 3 NADPH + 3 H+ + Geranylgeranyl diphosphate = 3 NADP + Phytyl diphosphate
- ModelSEED rxn20986 (geranylgeranyl reductase; CHL P; RXN-10625.d; geranylgeranyl diphosphate reductase; geranylgeranyl-diphosphate:NADP+ oxidoreductase): 3 NADP + Phytyl diphosphate = 3 NADPH + 3 H+ + Geranylgeranyl diphosphate
